Candidate Homo sapiens genes, from OCR of the figure and alias matching: ACE2, TMPRSS2, SI

Caption: Schematic presentation of early steps of SARS-CoV-2 life cycle. The virus enters the cells by interacting with its receptor ACE2 protein using the spike protein and priming by the cell surface protease TMPRSS2. This induces formation of a vesicle via clathrin-dynamin-mediated endocytosis. The internalized vesicle loses its clathrin coat and fuses with an endosome. As the endosome undergoes acidification, it activates host proteases that induce fusion of the virus particle with the endosomal membrane, releasing the viral genomic RNA into the cytosol. Since SARS-CoV-2 RNA is (+) sense, it can immediately undergo translation and further transcription to allow the remaining steps of virus life cycle to continue. The left panel illustrates the key explaining the different components of this pathway. See text for details.
Paper: The Large Action of Chlorpromazine: Translational and Transdisciplinary Considerations in the Face of COVID-19. Emmanuel Stip, et al. Front Pharmacol. 2020;11:577678. PMC7772402, F1
Pathway figure: Schematic presentation of early steps of SARS-CoV-2 life cycle
